Gamma-glutamyltranspeptidase 1 (Gamma-glutamyl transpeptidase, isoform A, Ggt-1, UniProt Q95TL5)

Organism: not recorded
EC: 2.3.2.2

Reactions catalysed:
Se-Methylselenocysteine => γ-Glutamyl-Se-methylselenocysteine